Semaphorins and their receptors in lung cancer
Semaphorins and their receptors in lung cancer. Vincent A. Potiron, et al. Cancer Lett. ;273(1):1-14. PMC2630718, Fig. 5

(A) The FARP2/R-Ras/talin pathway. When plexins are inactive, the Rac GEF FARP2 is bound to a KRK motif on their cytoplasmic region. After semaphorin binding, FARP2 is released from plexins and transiently activates Rac1. In turn, Rac1 activates plexins allowing the interaction with Rnd1. Rnd1 recruits R-Ras which is inhibited by the GAP activity of plexins. Also, free FARP2 binds and sequesters PIPKI (PIP Kinase Isoform) which is required in the final step of integrin activation by talin binding. These mechanisms result in a lack of integrin activation and stabilization in focal points. Note that this mechanism is thought to be common to all types of plexins. Thus neuropilin participation might be variable (not represented). (B) The Fes/CRMP2 pathway. When stimulated by a class-3 semaphorin, A-plexin interacting kinases Fes and Fyn phosphorylate CDK5, which subsequently phosphorylates CRMP2. CRMP2 priming phosphorylation enables an additional phosphorylation of CRMP2 by GSK3β. This results in the inability of CRMP2 to interact with tubulin and to promote microtubules assembly, suggesting a role in cell migration.

Text mining of the figure suggests these Homo sapiens genes: TUBA4A, TUBG2, TUBA3D, GSK3B, TUBA3E, TUBB, TUBA1B, TUBB4B, TUBG1, TUBA8, TUBA1C, DPYSL5, TUBB4A, TUBE1, TUBB6, TUBB3, CDK5, TUBB2A, TUBB1, RRAS, TUBAL3, TUBD1, TUBA3C, TUBA1A, TUBB2B
